Organism: Homo sapiens
Source: CollecTRI2
Regulator class: candidate transcription cofactor
Content: signed links from curated resources and from text mining of abstracts (ExTRI2); counts in brackets are statements of an increase or a decrease

Activated targets (4):
- CCND1 (cyclin D1): ExTRI2, TRRUST (3 up, 0 down); PMID 17260016, 18794151, 15378006, 33150075, 20074063
- CD274 (CD274 molecule): ExTRI2; PMID 29634978
- MYC (MYC proto-oncogene, bHLH transcription factor): ExTRI2, TRRUST (2 up, 0 down); PMID 17157259, 34168109, 33150075
- TP53 (tumor protein p53): ExTRI2; PMID 17260016

Repressed targets (7):
- BCL2 (BCL2 apoptosis regulator): ExTRI2; PMID 37146834
- HDAC9 (histone deacetylase 9): ExTRI2; PMID 23932364
- IL6 (interleukin 6): ExTRI2; PMID 37739115
- MCL1 (MCL1 apoptosis regulator, BCL2 family member): ExTRI2; PMID 37146834
- MMP2 (matrix metallopeptidase 2): ExTRI2; PMID 27703003
- SERPINE1 (serpin family E member 1): ExTRI2; PMID 27703003
- TNF (tumor necrosis factor): ExTRI2; PMID 37739115

Targets with no sign in the literature, given a positive sign by the database's default rules (3):
- CHEK1 (checkpoint kinase 1): ExTRI2; PMID 17260016
- H2AX (H2A.X variant histone): ExTRI2; PMID 17260016
- HSPB1 (heat shock protein family B (small) member 1): ExTRI2; PMID 22020748, 33150075

Regulator: SNIP1 (Smad nuclear interacting protein 1)
